# hsa-miR-518b

Organism: Homo sapiens
Source: DIANA-TarBase

Experimentally supported targets (26):
- HUWE1 (HECT, UBA and WWE domain containing E3 ubiquitin protein ligase 1)
- SNAP91 (synaptosome associated protein 91)
- VCP (valosin containing protein)
- AKAP13 (A-kinase anchoring protein 13)
- TPGS2 (tubulin polyglutamylase complex subunit 2)
- PRRC2C (proline rich coiled-coil 2C)
- YIPF4 (Yip1 domain family member 4)
- KIF13A (kinesin family member 13A)
- TMEM196 (transmembrane protein 196)
- KIF5B (kinesin family member 5B)
- ZNF181 (zinc finger protein 181)
- CSNK1A1 (casein kinase 1 alpha 1)
- TRAK1 (trafficking kinesin protein 1)
- DDX39B (DExD-box helicase 39B)
- AP2B1 (adaptor related protein complex 2 subunit beta 1)
- USP9X (ubiquitin specific peptidase 9 X-linked)
- IRGQ (immunity related GTPase Q)
- EGR1 (early growth response 1)
- DAPK1 (death associated protein kinase 1)
- CDS1 (CDP-diacylglycerol synthase 1)
- STK38 (serine/threonine kinase 38)
- TMED7 (transmembrane p24 trafficking protein 7)
- HAT1 (histone acetyltransferase 1)
- RBM15B (RNA binding motif protein 15B)
- RIMOC1 (RAB7A interacting MON1-CCZ1 complex subunit 1)
- FAU (FAU ubiquitin like and ribosomal protein S30 fusion)
